Relations between molecules in a Homo sapiens pathway from PathBank.
Pathway Commons derived these pairs by rule from the database's reactions. Any PMIDs belong to those reactions, and may not test the pair.

GALE catalyses a step that precedes the step catalysed by GALT [PMID 1897530, 2011574, 8198125, 8551426, 9973283, 10801319 and 2 more]; PGM1; UGDH [PMID 9296457, 9737970, 9973283, 10801319, 11117433, 15044486 and 1 more]; UGP2 [PMID 9119383, 11117433].
GALK1 catalyses a step that precedes the step catalysed by GALE; GALT [PMID 1897530, 2011574, 7542884, 8198125, 8551426, 12694189 and 1 more].
GALT catalyses a step that precedes the step catalysed by GALE [PMID 1897530, 2011574, 9973283, 10801319, 15175331, 16385452 and 1 more]; PGM1 [PMID 2533352]; UGDH; UGP2 [PMID 1897530, 2011574, 5348606, 5427280, 8631325].
GCK catalyses a step that precedes the step catalysed by PGM1 [PMID 1871135, 2533352, 4829444, 7150652, 7902568, 8325892 and 8 more].
PGM1 catalyses a step that precedes the step catalysed by GALE, GALT; UGP2 [PMID 2533352, 4829444, 5348606, 5427280, 7902568, 8631325 and 1 more].
UGP2 catalyses a step that precedes the step catalysed by GALE [PMID 9119383, 11117433]; GALT [PMID 1897530, 2011574, 5348606, 5427280, 8198125, 8551426 and 2 more]; UGDH [PMID 5348606, 5427280, 8631325, 9119383, 9296457, 9737970 and 1 more].
UDP-D-glucose is consumed under control of GALE, GALT, UGDH.
Each of water, NAD(+) is consumed under control of UGDH.
ATP is consumed under control of GALK1, GCK.
UTP is consumed under control of UGP2.
D-glucopyranose 1-phosphate is consumed under control of GALE, GALT, PGM1, UGP2.
UDP-alpha-D-glucuronic acid is consumed under control of UXS1.
alpha-D-glucose is consumed under control of GCK [PMID 1502186, 1545870, 1570017, 1871135, 7150652, 8325892 and 8 more].
alpha-D-galactose 1-phosphate is consumed under control of GALE; GALT [PMID 1897530, 2011574, 8198125, 8551426, 23583749].
alpha-D-galactose is consumed under control of GALK1 [PMID 12694189].
D-glucopyranose 6-phosphate is consumed under control of PGM1 [PMID 2533352].
UDP-alpha-D-galactose is consumed under control of GALE, GALT.
UDP-D-glucose is used to produce D-glucopyranose 1-phosphate, NADH, UDP-alpha-D-galactose, UDP-alpha-D-glucuronic acid.
Each of water, NAD(+) is used to produce NADH, UDP-alpha-D-glucuronic acid.
ATP is used to produce ADP, D-glucopyranose 6-phosphate, alpha-D-galactose 1-phosphate.
UTP is used to produce UDP-D-glucose, diphosphate(4-).
D-glucopyranose 1-phosphate is used to produce D-glucopyranose 6-phosphate, UDP-D-glucose, alpha-D-galactose 1-phosphate, diphosphate(4-).
UDP-alpha-D-glucuronic acid is used to produce UDP-alpha-D-xylose.
alpha-D-glucose is used to produce ADP, D-glucopyranose 6-phosphate.
alpha-D-galactose 1-phosphate is used to produce D-glucopyranose 1-phosphate, UDP-alpha-D-galactose.
alpha-D-galactose is used to produce ADP, alpha-D-galactose 1-phosphate.
D-glucopyranose 6-phosphate is used to produce D-glucopyranose 1-phosphate.
UDP-alpha-D-galactose is used to produce UDP-D-glucose, alpha-D-galactose 1-phosphate.
Each of GALE, GALT controls production of D-glucopyranose 1-phosphate, UDP-D-glucose, UDP-alpha-D-galactose, alpha-D-galactose 1-phosphate.
GALK1 controls production of ADP; alpha-D-galactose 1-phosphate [PMID 7542884].
GCK controls production of ADP; D-glucopyranose 6-phosphate [PMID 8325892].
PGM1 controls production of D-glucopyranose 1-phosphate; D-glucopyranose 6-phosphate [PMID 2533352].
UGDH controls production of NADH, UDP-alpha-D-glucuronic acid.
UGP2 controls production of UDP-D-glucose, diphosphate(4-).
UXS1 controls production of UDP-alpha-D-xylose.
UDP-D-glucose reacts with NAD(+), alpha-D-galactose 1-phosphate, water.
water reacts with NAD(+).
ATP reacts with alpha-D-galactose, alpha-D-glucose.
UTP reacts with D-glucopyranose 1-phosphate.
D-glucopyranose 1-phosphate reacts with UDP-alpha-D-galactose.

Genes (8): GALE, GALK1, GALT, GCK, PGM1, UGDH, UGP2, UXS1
Small molecules (16): ADP; ATP; D-glucopyranose 1-phosphate; D-glucopyranose 6-phosphate; NAD(+); NADH; UDP-D-glucose; UDP-alpha-D-galactose; UDP-alpha-D-glucuronic acid; UDP-alpha-D-xylose; UTP; alpha-D-galactose; alpha-D-galactose 1-phosphate; alpha-D-glucose; diphosphate(4-); water

Pathway: Nucleotide Sugars Metabolism